MNXR105759: Y+LAT2 Utilized transport

Reaction: L-asparagine [side 1] + Na(+) [side 1] + glycine [side 2] = L-asparagine [side 2] + Na(+) [side 2] + glycine [side 1]
Mass and charge balanced. Transport between compartments.

The same reaction in each source database:
- BiGG r1837 (Y+LAT2 Utilized transport): L-Asparagine [cytosol] + Sodium [cytosol] + Glycine [extracellular] = Glycine [cytosol] + L-Asparagine [extracellular] + Sodium [extracellular]
- VMH r1837: Sodium [extracellular] + L-asparagine [extracellular] + Glycine [cytosol] => Sodium [cytosol] + L-asparagine [cytosol] + Glycine [extracellular]
